A mathematical model (Homo sapiens)

Compartments: bile (size 1) FMA:62971, NCIT:C13192; rest of body (size 1) FMA:62955, NCIT:C14250; gastrointestinal tract (size 1) FMA:71132, BTO:0000511; liver (size 1) FMA:7197, BTO:0000759; lung (size 1) FMA:7195, BTO:0000763; venous plasma (size 1) BTO:0000131, NCIT:C13356; arterial plasma (size 1) BTO:0000131, NCIT:C13356; portal plasma (size 1) BTO:0000131, NCIT:C13356; hepatic venous plasma (size 1) BTO:0000131, NCIT:C13356; feces (size 1) FMA:64183, NCIT:C13234; re tissue (size 1) FMA:45732, NCIT:C74601; re plasma (size 1) NCIT:C13356, BTO:0000131; gi tissue (size 1) FMA:45732, NCIT:C74601; gi plasma (size 1) NCIT:C13356, BTO:0000131; li tissue (size 1) FMA:45732, NCIT:C74601; li plasma (size 1) NCIT:C13356, BTO:0000131; lu tissue (size 1) FMA:45732, NCIT:C74601; lu plasma (size 1) NCIT:C13356, BTO:0000131

Species
- icg (rest): symbol Cre_plasma_icg; in re plasma; initial 0; CHEBI:31696; NCIT:C65913
- icg (gastrointestinal tract): symbol Cgi_plasma_icg; in gi plasma; initial 0; CHEBI:31696; NCIT:C65913
- icg (liver) [li plasma]: symbol Cli_plasma_icg; initial 0; CHEBI:31696; NCIT:C65913
- icg (lung): symbol Clu_plasma_icg; in lu plasma; initial 0; CHEBI:31696; NCIT:C65913
- icg (venous plasma): symbol Cve_icg; in venous plasma; initial 0; CHEBI:31696; NCIT:C65913
- icg (arterial plasma): symbol Car_icg; in arterial plasma; initial 0; CHEBI:31696; NCIT:C65913
- icg (portal vein): symbol Cpo_icg; in portal plasma; initial 0; CHEBI:31696; NCIT:C65913
- icg (hepatic vein): symbol Chv_icg; in hepatic venous plasma; initial 0; CHEBI:31696; NCIT:C65913
- icg (feces): symbol Afeces_icg; in feces; initial 0; CHEBI:31696; NCIT:C65913
- bilirubin (extern): symbol LI__bil_ext; in li plasma; initial 0.01; fixed; CHEBI:16990; NCIT:C305. Reference range: 0.01 [mmole/l] (~ 1 mg/dl)
- icg (liver) [li tissue]: symbol LI__icg; initial 0; CHEBI:31696; NCIT:C65913
- icg (bile): symbol LI__icg_bi; in bile; initial 0; CHEBI:31696; NCIT:C65913

Reactions
1. iv icg: (nothing) => icg (venous plasma)
   rate = Ki_icg * IVDOSE_icg / Mr_icg
   NCIT:C38276
2. inflow rest icg: icg (arterial plasma) => icg (rest)
   rate = Qre * Car_icg
   NCIT:C16353, FMA:62955, NCIT:C14250
3. outflow rest icg: icg (rest) => icg (venous plasma)
   rate = Qre * Cre_plasma_icg
   NCIT:C16353, FMA:62955, NCIT:C14250
4. inflow gastrointestinal tract icg: icg (arterial plasma) => icg (gastrointestinal tract)
   rate = Qgi * Car_icg
   NCIT:C16353, FMA:71132, BTO:0000511, NCIT:C34082
5. outflow gastrointestinal tract icg: icg (gastrointestinal tract) => icg (portal vein)
   rate = Qgi * Cgi_plasma_icg
   NCIT:C16353, FMA:71132, BTO:0000511, NCIT:C34082
6. arterial inflow liver icg: icg (arterial plasma) => icg (liver) [li plasma]
   rate = (1 - f_shunts) * Qha * Car_icg
7. flow arterial shunts: icg (arterial plasma) => icg (hepatic vein)
   rate = f_shunts * Qha * Car_icg
8. outflow po icg: icg (portal vein) => icg (liver) [li plasma]
   rate = (1 - f_shunts) * Qpo * Cpo_icg
9. flow portal shunts: icg (portal vein) => icg (hepatic vein)
   rate = f_shunts * Qpo * Cpo_icg
10. outflow liver icg: icg (liver) [li plasma] => icg (hepatic vein)
   rate = (1 - f_shunts) * (Qpo + Qha) * Cli_plasma_icg
11. outflow hepatic vein icg: icg (hepatic vein) => icg (venous plasma)
   rate = Qh * Chv_icg
12. inflow lung icg: icg (venous plasma) => icg (lung)
   rate = Qlu * Cve_icg
13. outflow lung icg: icg (lung) => icg (arterial plasma)
   rate = Qlu * Clu_plasma_icg
14. ICG import: icg (liver) [li plasma] => icg (liver) [li tissue]
   modifier: bilirubin (extern) (lowers the rate)
   rate = LI__f_oatp1b3 * LI__ICGIM_Vmax * Vli_tissue * Cli_plasma_icg / (LI__ICGIM_Km * (1 + LI__bil_ext / LI__ICGIM_ki_bil) + Cli_plasma_icg)
   UniProt Q9NPD5 SLCO1B3, NCIT:C106617
   Solute carrier organic anion transporter family member 1B3 (SLCO1B3). Often referred to as OATP1B3. Bilirubin effect was modeled as competitive inhibition.
15. ICG export (bile): icg (liver) [li tissue] => icg (bile)
   rate = LI__ICGLI2CA_Vmax * Vli_tissue * LI__icg / (LI__ICGLI2CA_Km + LI__icg)
   UniProt P21439 ABCB4
   Phosphatidylcholine translocator ABCB4
16. ICG bile transport: icg (bile) => icg (feces)
   rate = LI__ICGLI2BI_Vmax * Vli_tissue * LI__icg_bi
   As simplification transport directly into feces (no information on time course available). No transport proteins involved in the biliary secretion into the duodenum.

Rules and equations
- FVre = 1 - (FVbi + FVgi + FVli + FVlu + FVve + FVar + FVpo + FVhv)
- FQre = 1 - Qh / Qlu
- BSA = 0.024265 * (BW / 1)^0.5378 * (HEIGHT / 1)^0.3964
- CO = BW * COBW * f_cardiac_output
- QC = CO / 1000 * 60
- Vbi = BW * FVbi
- Vgi = BW * FVgi
- Vli = BW * FVli * (1 - resection_rate)
- Vlu = BW * FVlu
- Vre = BW * FVre
- Vve = (1 - HCT) * (BW * FVve - FVve / (FVar + FVve + FVpo + FVhv) * BW * Fblood * (1 - (FVar + FVve + FVpo + FVhv)))
- Var = (1 - HCT) * (BW * FVar - FVar / (FVar + FVve + FVpo + FVhv) * BW * Fblood * (1 - (FVar + FVve + FVpo + FVhv)))
- Vpo = (1 - HCT) * (BW * FVpo - FVpo / (FVar + FVve + FVpo + FVhv) * BW * Fblood * (1 - (FVar + FVve + FVpo + FVhv)))
- Vhv = (1 - HCT) * (BW * FVhv - FVhv / (FVar + FVve + FVpo + FVhv) * BW * Fblood * (1 - (FVar + FVve + FVpo + FVhv)))
- Qlu = QC * FQlu
- Qre = QC * FQre
- Qh = QC * FQh * f_bloodflow * f_exercise
- Qgi = QC * FQgi * f_bloodflow
- Qpo = Qgi
- Qha = Qh - Qpo
- Vre_plasma = Vre * Fblood * (1 - HCT)
- Vre_tissue = Vre * (1 - Fblood)
- Vgi_plasma = Vgi * Fblood * (1 - HCT)
- Vgi_tissue = Vgi * (1 - Fblood)
- Vli_plasma = Vli * Fblood * (1 - HCT)
- Vli_tissue = Vli * (1 - f_tissue_loss) * (1 - Fblood)
- Vlu_plasma = Vlu * Fblood * (1 - HCT)
- Vlu_tissue = Vlu * (1 - Fblood)
- Ki_icg = 0.693 / ti_icg * 60
- Are_plasma_icg = Cre_plasma_icg * Vre_plasma
- Xre_plasma_icg = Are_plasma_icg * Mr_icg
- Mre_plasma_icg = Are_plasma_icg / Vre_plasma * Mr_icg
- Agi_plasma_icg = Cgi_plasma_icg * Vgi_plasma
- Xgi_plasma_icg = Agi_plasma_icg * Mr_icg
- Mgi_plasma_icg = Agi_plasma_icg / Vgi_plasma * Mr_icg
- Ali_plasma_icg = Cli_plasma_icg * Vli_plasma
- Xli_plasma_icg = Ali_plasma_icg * Mr_icg
- Mli_plasma_icg = Ali_plasma_icg / Vli_plasma * Mr_icg
- Alu_plasma_icg = Clu_plasma_icg * Vlu_plasma
- Xlu_plasma_icg = Alu_plasma_icg * Mr_icg
- Mlu_plasma_icg = Alu_plasma_icg / Vlu_plasma * Mr_icg
- Ave_icg = Cve_icg * Vve
- Xve_icg = Ave_icg * Mr_icg
- Mve_icg = Ave_icg / Vve * Mr_icg
- Aar_icg = Car_icg * Var
- Xar_icg = Aar_icg * Mr_icg
- Mar_icg = Aar_icg / Var * Mr_icg
- Apo_icg = Cpo_icg * Vpo
- Xpo_icg = Apo_icg * Mr_icg
- Mpo_icg = Apo_icg / Vpo * Mr_icg
- Ahv_icg = Chv_icg * Vhv
- Xhv_icg = Ahv_icg * Mr_icg
- Mhv_icg = Ahv_icg / Vhv * Mr_icg
- ER_icg = (Car_icg + 1e-07 - (Chv_icg + 1e-07)) / (Car_icg + 1e-07)
- CLinfusion_icg = Ri_icg / Mr_icg / (Cve_icg + 1e-12)
- d(IVDOSE_icg)/dt = (-iv_icg) * Mr_icg + Ri_icg
- d(cum_dose_icg)/dt = Ri_icg

Parameters
conversion_ml_per_l (volume conversion factor) = 1000 ml/l; conversion_l_per_ml (volume conversion factor) = 0.001 l/ml; BW (body weight [kg]) = 75 kg; HEIGHT (height [cm]) = 170 cm; COBW (cardiac output per bodyweight [ml/s/kg]) = 0.833333 ml/s/kg; Fblood (blood fraction of organ volume) = 0.02; HCT (hematocrit) = 0.51; FVgi (fractional tissue volume gastrointestinal tract) = 0.0171 l/kg; FVbi (fractional tissue volume bile) = 0.00071 l/kg; FVli (fractional tissue volume liver) = 0.021 l/kg; FVlu (fractional tissue volume lung) = 0.0076 l/kg; FVve (fractional tissue volume venous) = 0.0587 l/kg
FVar (fractional tissue volume arterial) = 0.0184 l/kg; FVpo (fractional tissue volume portal) = 0.001 l/kg; FVhv (fractional tissue volume hepatic venous) = 0.001 l/kg; FQgi (gastrointestinal tract fractional tissue blood flow) = 0.19; FQh (hepatic (venous side) fractional tissue blood flow) = 0.255; FQlu (lung fractional tissue blood flow) = 1; f_cirrhosis (severity of cirrhosis [0, 0.95]) = 0; f_shunts (fraction of portal venous blood shunted by the liver) = 0; f_tissue_loss (fraction of lost parenchymal liver volume) = 0; f_bloodflow (fractional change of hepatic blood flow) = 1; f_cardiac_output (fractional change of cardiac output) = 1; f_exercise (fractional blood flow change due to exercise) = 1
resection_rate (resection rate) = 0; Mr_icg (Molecular weight icg [g/mole]) = 774.965 g/mole; IVDOSE_icg (IV bolus dose icg [mg]) = 0 mg; ti_icg (injection time icg [s]) = 5 second; Ri_icg (Ri [mg/min] rate of infusion icg) = 0 mg/min; cum_dose_icg (Cumulative dose due to infusion icg) = 0 mg; LI__ICGIM_Vmax (Vmax for icg import) = 0.0369599 mmole/min/l; LI__ICGIM_Km (Km icg of icg import) = 0.0216592 mmole/liter; LI__ICGIM_ki_bil (Ki bilirubin of icg import) = 0.02 mmole/liter; LI__f_oatp1b3 (scaling factor protein amount) = 1; LI__ICGLI2CA_Vmax (Vmax bile export icg) = 0.000943673 mmole/min/l; LI__ICGLI2CA_Km (Km bile export icg) = 0.0123887 mmole/liter
LI__ICGLI2BI_Vmax (Vmax bile transport icg) = 0.000114597 1/min

This is whole-body PBPK model of ICG (SBML model, repository matthiaskoenig/sbmlutils).

Organism: Homo sapiens

Whole-body PBPK model of ICG
Description
Model for whole-body distribution and elimination of indocyanine green encoded in SBML format.
Assumptions:
icg is only metabolized in the liver
The content of this model has been carefully created in a manual research effort. This file has been created by Matthias König using sbmlutils. For questions contact [e-mail removed].
Copyright © 2021 Matthias König.
This work is licensed under a Creative Commons Attribution 4.0 International License.
Redistribution and use of any part of this model, with or without modification, are permitted provided that the following conditions are met:
Redistributions of this SBML file must retain the above copyright notice, this list of conditions and the following disclaimer.
Redistributions in a different form must reproduce the above copyright notice, this list of conditions and the following disclaimer in the documentation and/or other materials provided with the distribution.